# acadvl, acyl-CoA dehydrogenase, very long chain (Danio rerio)

Lipid-related gene in the LIPID MAPS Proteome Database (LMP012180). Gene ID 573723. UniProt Q7T2C2.

Synonyms: fb52d04; zgc:64067; wu:fb52d04; wu:fc75e01
Similarity: Belongs to the acyl-CoA dehydrogenase family.
GO function: acyl-CoA dehydrogenase activity (IEA); flavin adenine dinucleotide binding (IEA)
Domains: Acyl-CoA dehydrogenase, conserved site; Acyl-CoA dehydrogenase/oxidase C-terminal; Acyl-CoA dehydrogenase/oxidase, N-terminal; Acyl-CoA dehydrogenase/oxidase, N-terminal and middle domain; Acyl-CoA oxidase/dehydrogenase, central domain